One subsystem of iIS312_Amastigote, a genome-scale metabolic model of Trypanosoma cruzi Dm28c: 2 reactions and 1 gene.

- Acetate + ATP C10H12N5O13P3 + CoA => Acetyl-CoA + AMP + Diphosphate in the mitochondria. Acetyl CoA synthetase (EC 6.2.1.1), encoded by TCDM_08350.
- ATP C10H12N5O13P3 + CoA + Propionate (n-C3:0) => AMP + Propanoyl-CoA + Diphosphate in the mitochondria. Acetate-CoA ligase (AMP-forming) (EC 6.2.1.17), encoded by TCDM_08350.

Subsystem: *Pyruvate metabolism